3,3',5-triiodothyroacetate (cpd22934) in ModelSEED biochemistry

formula C14H8I3O4, charge -1, mass 622.0; SMILES O=C([O-])Cc1cc(I)c(Oc2ccc(O)c(I)c2)c(I)c1; InChIKey UOWZUVNAGUAEQC-UHFFFAOYSA-M

Synonyms: 3,3',5-triiodothyroacetic acid; Tiracana; Tiratricol; Triac

MetaCyc CPD-11404

Formed in:
- T3 => 3,3',5-triiodothyroacetate (rxn20970)
Consumed in:
- UDPglucuronate + 3,3',5-triiodothyroacetate <=> UDP + triiodothyroacetate ester glucuronide (rxn20979, EC 2.4.1.17)
- UDPglucuronate + 3,3',5-triiodothyroacetate => UDP + H+ + triiodothyroacetate ether glucuronide (rxn20981, EC 2.4.1.17)